Olfr1391 (MGI:MGI:3031225)
Organism: Mus musculus
Type: Gene Ontology causal activity model

Annotated activities:
- Or2y1e acts causally upstream of or within G protein-coupled receptor signaling pathway [sequence alignment: PMID 14611657]
- Or2y1e acts causally upstream of or within sensory perception of smell [sequence alignment: PMID 14611657]
- Or2y1e has olfactory receptor activity [sequence alignment: PMID 14611657]
Other statements:
- Or2y1e (located in membrane) [sequence alignment: PMID 14611657]